EC 2.4.2.31: NAD+-protein-arginine ADP-ribosyltransferase (BRENDA) (part 3 of 3)
Reaction: NAD+ + protein L-arginine = nicotinamide + Nomega-(ADP-D-ribosyl)-protein-L-arginine

Goncalves, C.; Decre, D.; Barbut, F.; Burghoffer, B.; Petit, J. Prevalence and characterization of a binary toxin (actin-specific ADP-ribosyltransferase) from Clostridium difficile (2004), J. Clin. Microbiol., 42, 1933-1939.
Organisms: Clostridioides difficile
Substrates and products: actin + NAD+ -> ?
Function: physiological function (enzyme is an actin-specific ADP-ribosyltransferase, called binary toxin CDT, present in about 6% of strains isolated from patients with suspected Peptoclostridium difficile-associated diarrhea or colitis. All binary toxin-positive strains tested also produce toxins TcdB and/or TcdA. However, they have significant changes in the tcdA and tcdB genes and belong to variant toxinotypes III, IV, V, VII, IX, and XIII)
pH optimum: 7.5 (assay at)
Names used: binary toxin; CDT

Tsurumura, T.; Tsumori, Y.; Qiu, H.; Oda, M.; Sakurai, J.; Nagahama, M.; Tsuge, H. Arginine ADP-ribosylation mechanism based on structural snapshots of iota-toxin and actin complex (2013), Proc. Natl. Acad. Sci. USA, 110, 4267-4272.
Organisms: Clostridium perfringens
Protein: Q46220
Substrates and products: in absence of actin, enzyme displays weak NAD+ glycohydrolase activity; NAD+ + [actin]-L-arginine177 -> nicotinamide + [actin]-N-(ADP-D-ribosyl)-L-arginine177 + H+
Variants: E378S (mutation eliminates ADP-ribosylation activity and reduces the weak NAD+ glycohydrolase activity in absence of actin to 50%); E380A (mutation eliminates both ADP-ribosylation activity and the weak NAD+ glycohydrolase activity in absence of actin); E380S (mutation eliminates both ADP-ribosylation activity and the weak NAD+ glycohydrolase activity in absence of actin)
Crystal structure: high-resolution structures of NAD(+)-iota toxin-actin and iota toxin-ADPR-actin obtained by soaking apo-iota toxin-actin crystal with NAD(+) under different conditions and structures of mutants E378S, E380A, E380S in complex with actin. The structures of NAD(+)-iota toxin-actin and iota toxin-ADPR-actin represent the pre- and postreaction states. A simple strain-alleviation model explains arginine ADP ribosylation occuring via two oxocarbenium ion intermediates
Cloning: expression in Escherichia coli

Jucovic, M.; Walters, F.S.; Warren, G.W.; Palekar, N.V.; Chen, J.S. From enzyme to zymogen: engineering Vip2, an ADP-ribosyltransferase from Bacillus cereus, for conditional toxicity (2008), Protein Eng. Des. Sel., 21, 631-638.
Organisms: Bacillus cereus
Variants: engineering strategy for the creation of a plant-tolerated, zymogen-like form of an otherwise toxic protein. Engineering of a random propeptide library at the C-terminal end of ADP-ribosyltranferase Vip2 and selecting for malfunctional enzyme variants in yeast leads to a proenzyme proVip2 which possesses reduced enzymatic activity as compared with the wild-type Vip2 protein, but remains a potent toxin toward rootworm larvae. The zymogenized Vip2 can be proteolytically activated by rootworm digestive enzyme machinery
Application: agriculture (engineering strategy for the creation of a plant-tolerated, zymogen-like form of an otherwise toxic protein. Engineering of a random propeptide library at the C-terminal end of ADP-ribosyltranferase Vip2 and selecting for malfunctional enzyme variants in yeast leads to a proenzyme proVip2 which possesses reduced enzymatic activity as compared with the wild-type Vip2 protein, but remains a potent toxin toward rootworm larvae. The zymogenized Vip2 can be proteolytically activated by rootworm digestive enzyme machinery)
Names used: VIP2

Mashimo, M.; Kato, J.; Moss, J. Structure and function of the ARH family of ADP-ribosyl-acceptor hydrolases (2014), DNA Repair, 23, 88-94.
Organisms: Homo sapiens
Natural substrates and products: NAD+ + protein L-arginine -> nicotinamide + Nomega-(ADP-D-ribosyl)-protein-L-arginine
Function: physiological function (the enzyme is involved in the action by bacterial toxins as well as in tumorigenesis)
Localisation: cytoplasm
Names used: ADP-ribosyl-acceptor hydrolase 1; ARH1; mono-ADP-ribosyl-arginine hydrolase

Ravulapalli, R.; Lugo, M.R.; Pfoh, R.; Visschedyk, D.; Poole, A.; Fieldhouse, R.J.; Pai, E.F.; Merrill, A.R. Characterization of Vis Toxin, a novel ADP-ribosyltransferase from Vibrio splendidus (2015), Biochemistry, 54, 5920-5936.
Organisms: Vibrio splendidus
Natural substrates and products: NAD+ + agmatine <=> nicotinamide + Nomega-(ADP-D-ribosyl)-agmatine (the enzyme labels L-arginine with ADP-ribose from the NAD(+) substrate at the amino nitrogen of the guanidinium side chain); nicotinamide + Nomega-(ADP-D-ribosyl)-agmatine-L-arginine <=> NAD+ + agmatine L-arginine
KM: 0.272 mM for Nomega-(ADP-D-ribosyl)-agmatine-L-arginine (pH and temperature not specified in the publication); 0.276 mM for NAD+ (pH and temperature not specified in the publication)
Crystal structure: apoenzyme and in complex with NAD+ and inhibitors, vapor diffusion method
Names used: ADP-ribosyltransferase; Vis toxin

Sung, V.; Tsai, C. ADP-ribosylargininyl reaction of cholix toxin is mediated through diffusible intermediates (2014), BMC Biochem., 15, 26.
Organisms: Vibrio cholerae
Protein: chxA (Q5EK40)
Natural substrates and products: the enzyme also shows auto-ADP-ribosylation activity; NAD+ + protein L-arginine -> nicotinamide + Nomega-(ADP-D-ribosyl)-protein-L-arginine
Substrates and products: NAD+ + eEF2 L-arginine -> nicotinamide + Nomega-(ADP-D-ribosyl)-eEF2-L-arginine; NAD+ + protein poly-L-arginine -> nicotinamide + Nomega-(ADP-D-ribosyl)-protein-poly-L-arginine; NAD+ + protein R10H6 L-arginine -> nicotinamide + Nomega-(ADP-D-ribosyl)-protein N10H6-L-arginine
Variants: E579Q (the mutant shows reduced biotinylation intensity compared to the wild type enzyme); E581Q (the mutant exhibits strongly reduced biotinylation intensity compared to the wild type enzyme); R426A (the mutant exhibits lower levels of NAD+ glycohydrolase activity than the wild type enzyme); R426K/R451K/R473K/R479K/R506K/R519K/R522K/R525K/R535K/R540K/R543K/R566K/R629K (the mutant shows no auto-ADP-ribosylation activity and reduced NAD+ glycohydrolase activity compared to the wild type enzyme); R426K/R451K/R473K/R479K/R506K/R519K/R522K/R535K/R540K/R543K/R566K/R629K (the mutant shows no auto-ADP-ribosylation activity and reduced NAD+ glycohydrolase activity compared to the wild type enzyme); R426K/R451K/R473K/R506K/R519K/R522K/R525K/R535K/R540K/R543K/R566K/R629K (the mutant shows reduced auto-ADP-ribosylation activity and severely reduced NAD+ glycohydrolase activity compared to the wild type enzyme); R426K/R451K/R473K/R506K/R519K/R522K/R535K/R540K/R543K/R566K/R629K (the mutant shows reduced auto-ADP-ribosylation activity and reduced NAD+ glycohydrolase activity compared to the wild type enzyme); R426K/R451K/R473K/R506K/R519K/R522K/R540K/R543K/R566K/R629K (the mutant shows reduced auto-ADP-ribosylation activity and reduced NAD+ glycohydrolase activity compared to the wild type enzyme); R426K/R473K/R479K/R506K/R519K/R522K/R566K/R629K (the mutant shows reduced auto-ADP-ribosylation activity and reduced NAD+ glycohydrolase activity compared to the wild type enzyme); R426K/R473K/R506K/R519K/R522K/R540K/R543K/R566K/R629K (the mutant shows reduced auto-ADP-ribosylation activity and reduced NAD+ glycohydrolase activity compared to the wild type enzyme); R426K/R473K/R506K/R519K/R522K/R540K/R566K/R629K (the mutant shows reduced auto-ADP-ribosylation activity and reduced NAD+ glycohydrolase activity compared to the wild type enzyme); R426K/R473K/R506K/R519K/R522K/R543K/R566K/R629K (the mutant shows reduced auto-ADP-ribosylation activity and reduced NAD+ glycohydrolase activity compared to the wild type enzyme); R426K/R473K/R506K/R519K/R522K/R566K/R629K (the mutant shows increased auto-ADP-ribosylation activity and reduced NAD+ glycohydrolase activity compared to the wild type enzyme); R426K/R473K/R506K/R566K/R629K (the mutant shows reduced auto-ADP-ribosylation activity and reduced NAD+ glycohydrolase activity compared to the wild type enzyme); R451A (the mutant exhibits lower levels of NAD+ glycohydrolase activity than the wild type enzyme); R473A (the mutant exhibits lower levels of NAD+ glycohydrolase activity than the wild type enzyme); R479A (the mutant exhibits lower levels of NAD+ glycohydrolase activity than the wild type enzyme); R506A (the mutant exhibits lower levels of NAD+ glycohydrolase activity than the wild type enzyme); R506K (the mutant exhibits lower levels of NAD+ glycohydrolase activity than the wild type enzyme); R506K/R566K (the mutant shows reduced auto-ADP-ribosylation activity and reduced NAD+ glycohydrolase activity compared to the wild type enzyme); R506Q (the mutant exhibits lower levels of NAD+ glycohydrolase activity than the wild type enzyme); R519A (the mutant exhibits lower levels of NAD+ glycohydrolase activity than the wild type enzyme); R522A (the mutant exhibits lower levels of NAD+ glycohydrolase activity than the wild type enzyme); R525A (the mutant exhibits lower levels of NAD+ glycohydrolase activity than the wild type enzyme); R525K (the mutant exhibits lower levels of NAD+ glycohydrolase activity than the wild type enzyme); R525Q (the mutant exhibits lower levels of NAD+ glycohydrolase activity than the wild type enzyme); R530A (the mutant exhibits lower levels of NAD+ glycohydrolase activity than the wild type enzyme); R530K (inactive); R530Q (inactive); R535A (the mutant exhibits lower levels of NAD+ glycohydrolase activity than the wild type enzyme); R540A (the mutant exhibits lower levels of NAD+ glycohydrolase activity than the wild type enzyme); R543A (the mutant exhibits lower levels of NAD+ glycohydrolase activity than the wild type enzyme)
Variants: R566A (the mutant exhibits lower levels of NAD+ glycohydrolase activity than the wild type enzyme); R629A (the mutant exhibits lower levels of NAD+ glycohydrolase activity than the wild type enzyme); Y493A (inactive); Y493A/E579Q/E581Q (inactive); Y493A/E581Q (inactive)
Cloning: expressed in Escherichia coli LC1062 cells
Purification: Ni-NTA column chromatography and Superdex 200 gel filtration
Names used: ADPRT; cholix toxin

Fabrizio, G.; Di Paola, S.; Stilla, A.; Giannotta, M.; Ruggiero, C.; Menzel, S.; Koch-Nolte, F.; Sallese, M.; Di Girolamo, M. ARTC1-mediated ADP-ribosylation of GRP78/BiP: a new player in endoplasmic-reticulum stress responses (2015), Cell. Mol. Life Sci., 72, 1209-1225.
Organisms: Homo sapiens
Protein: ART1 (P52961)
Natural substrates and products: NAD+ + glucose-regulated protein of 78 kDa/immunoglobulin heavy-chainbinding protein L-arginine -> nicotinamide + Nomega-(ADP-D-ribosyl)-glucose-regulated protein of 78 kDa/immunoglobulin heavy-chainbinding protein-L-arginine
Expression: up-regulated (enzyme expression is activated during the endoplasmic reticulum stress response)
Localisation: endoplasmic reticulum
Names used: ARTC1

Picchianti, M.; Del Vecchio, M.; Di Marcello, F.; Biagini, M.; Veggi, D.; Norais, N.; Rappuoli, R.; Pizza, M.; Balducci, E. Auto ADP-ribosylation of NarE, a Neisseria meningitidis ADP-ribosyltransferase, regulates its catalytic activities (2013), FASEB J., 27, 4723-4730.
Organisms: Neisseria meningitidis
Protein: NMB1343 (Q9JZ10)
Natural substrates and products: the enzyme can perform auto-ADP-ribosylation. The auto-ADP-ribosylation site occurs preferentially on the R7 residue; NAD+ + polyarginine -> nicotinamide + Nomega-(ADP-D-ribosyl)-polyarginine
Substrates and products: the enzyme also exhibits NADase activity which produces free ADP-ribose that can covalently bind to lysine
Metals and ions: Iron (required for activity)
Inhibitors (-): novobiocin
Variants: C11S (the mutation results in an auto-ADP-ribosylation comparable to the wild type enzyme); C128S (the mutant does not have a stable Fe-S cluster and reduced auto-ADP-ribosylation activity); C130S (the mutation results in an auto-ADP-ribosylation comparable to the wild type enzyme); C67S (the mutant does not have a stable Fe-S cluster and reduced auto-ADP-ribosylation activity); E109D (the mutation results in an auto-ADP-ribosylation comparable to the wild type enzyme); E111D (the mutation results in an auto-ADP-ribosylation comparable to the wild type enzyme); E120D (the mutant has no auto-ADP-ribosylation ability); R7K (the mutant has no auto-ADP-ribosylation ability)
Subunits: x * 18000, SDS-PAGE
Molecular weight: 18000 Da (x * 18000, SDS-PAGE)
Cloning: expressed in Escherichia coli BL21(DE3) cells
Purification: Ni-NTA column chromatography
Names used: ADP-ribosyltransferase; NarE

Tang, Y.; Wang, Y.L.; Yang, L.; Xu, J.X.; Xiong, W.; Xiao, M.; Li, M. Inhibition of arginine ADP-ribosyltransferase 1 reduces the expression of poly(ADP-ribose) polymerase-1 in colon carcinoma (2013), Int. J. Mol. Med., 32, 130-136.
Organisms: Mus musculus
Protein: Art1 (Q60935)
Natural substrates and products: NAD+ + protein L-arginine -> nicotinamide + Nomega-(ADP-D-ribosyl)-protein-L-arginine
Function: malfunction (enzyme silencing inhibits PARP1 expression by decreasing the expression of nuclear factor-kappaB, inhibiting ras homolog A)
Source tissue: colon carcinoma cell; CT-26 cell
Names used: arginine ADP-ribosyltransferase 1; ART1

Yang, L.; Xiao, M.; Li, X.; Tang, Y.; Wang, Y.L. Arginine ADP-ribosyltransferase 1 promotes angiogenesis in colorectal cancer via the PI3K/Akt pathway (2016), Int. J. Mol. Med., 37, 734-742.
Organisms: Homo sapiens
Natural substrates and products: NAD+ + protein L-arginine -> nicotinamide + Nomega-(ADP-D-ribosyl)-protein-L-arginine
Function: physiological function (the enzyme is involved in angiogenesis in cases of colorectal cancer and plays an important role in the invasion of colorectal cancer cells and the metastasis of colorectal cancer)
Source tissue: colorectal cancer cell
Subunits: x * 37000, SDS-PAGE
Molecular weight: 37000 Da (x * 37000, SDS-PAGE)
Cloning: expressed in HUVEC cells
Names used: arginine ADP-ribosyltransferase 1; arginine-specific adenosine diphosphate ribosyltransferase 1; ART1

Song, G.L.; Jin, C.C.; Zhao, W.; Tang, Y.; Wang, Y.L.; Li, M.; Xiao, M.; Li, X.; Li, Q.S.; Lin, X.; Chen, W.W.; Kuang, J. Regulation of the RhoA/ROCK/AKT/beta-catenin pathway by arginine-specific ADP-ribosytransferases 1 promotes migration and epithelial-mesenchymal transition in colon carcinoma (2016), Int. J. Oncol., 49, 646-656.
Organisms: Mus musculus
Natural substrates and products: NAD+ + protein L-arginine -> nicotinamide + Nomega-(ADP-D-ribosyl)-protein-L-arginine
Function: physiological function (the enzyme can regulate epithelial-mesenchymal transition by regulating the RhoA/ROCK1/AKT/beta-catenin pathway and its downstream factors (snail1, vimentin, N-cadherin and E-cadherin) and therefore plays an important role in the progression of colon carcinoma)
Expression: up-regulated (enzyme expression is increased in colon adenocarcinoma tissues)
Source tissue: colon carcinoma cell; CT-26 cell
Names used: arginine-specific ADP-ribosytransferases 1; ART1

Alawneh, A.M.; Qi, D.; Yonesaki, T.; Otsuka, Y. An ADP-ribosyltransferase Alt of bacteriophage T4 negatively regulates the Escherichia coli MazF toxin of a toxin-antitoxin module (2016), Mol. Microbiol., 99, 188-198.
Organisms: Tequatrovirus T4
Natural substrates and products: NAD+ + MazF L-arginine -> nicotinamide + Nomega-(ADP-D-ribosyl)-MazF-L-arginine (the enzyme ADP-ribosylates MazF at an arginine residue at position 4)
Names used: ADP-ribosyltransferase; ALT

Kuang, J.; Wang, Y.L.; Xiao, M.; Tang, Y.; Chen, W.W.; Song, G.L.; Yang, X.; Li, M. Synergistic effect of arginine-specific ADP-ribosyltransferase 1 and poly(ADP-ribose) polymerase-1 on apoptosis induced by cisplatin in CT26 cells (2014), Oncol. Rep., 31, 2335-2343.
Organisms: Mus musculus
Protein: Art1 (Q60935)
Natural substrates and products: NAD+ + protein L-arginine -> nicotinamide + Nomega-(ADP-D-ribosyl)-protein-L-arginine
Function: physiological function (high level of enzyme expression decreases the apoptosis rate of CT-26 cells induced by cisplatin)
Source tissue: CT-26 cell
Subunits: x * 37000, SDS-PAGE
Molecular weight: 37000 Da (x * 37000, SDS-PAGE)
Names used: arginine-specific ADP-ribosyltransferase 1; ART1

Xiao, M.; Tang, Y.; Chen, W.W.; Wang, Y.L.; Yang, L.; Li, X.; Song, G.L.; Kuang, J. Tubb3 regulation by the Erk and Akt signaling pathways: a mechanism involved in the effect of arginine ADP-ribosyltransferase 1 (Art1) on apoptosis of colon carcinoma CT26 cells (2016), Tumour Biol., 37, 2353-2363.
Organisms: Mus musculus
Protein: Art1 (Q60935)
Natural substrates and products: NAD+ + protein L-arginine -> nicotinamide + Nomega-(ADP-D-ribosyl)-protein-L-arginine
Function: malfunction (enzyme knockdown increases apoptosis of CT-26 cells transplant tumor. Furthermore, the activity of Akt and Erk cell signal pathways and expression of an apoptosis biomarker, betaIIItubulin, decrease when the enzyme is silenced)
Source tissue: colon carcinoma cell; CT-26 cell
Names used: arginine ADP-ribosyltransferase 1; ART1; mono-ADP-ribosyltransferase

Lang, A.E.; Ernst, K.; Lee, H.; Papatheodorou, P.; Schwan, C.; Barth, H.; Aktories, K. The chaperone Hsp90 and PPIases of the cyclophilin and FKBP families facilitate membrane translocation of Photorhabdus luminescens ADP-ribosyltransferases (2014), Cell. Microbiol., 16, 490-503.
Organisms: Photorhabdus luminescens
Natural substrates and products: NAD+ + [actin]-L-arginine177 -> nicotinamide + [actin]-N-(ADP-D-ribosyl)-L-arginine177 + H+
Localisation: cytosol
Names used: TcdB2-TccC3

Ernst, K.; Langer, S.; Kaiser, E.; Osseforth, C.; Michaelis, J.; Popoff, M.R.; Schwan, C.; Aktories, K.; Kahlert, V.; Malesevic, M.; Schiene-Fischer, C.; Barth, H. Cyclophilin-facilitated membrane translocation as pharmacological target to prevent intoxication of mammalian cells by binary clostridial actin ADP-ribosylated toxins (2015), J. Mol. Biol., 427, 1224-1238.
Organisms: Clostridioides difficile, Clostridium botulinum, Clostridium perfringens
Natural substrates and products: NAD+ + [actin]-L-arginine177 -> nicotinamide + [actin]-N-(ADP-D-ribosyl)-L-arginine177 + H+ [Clostridium perfringens, Clostridium botulinum, Clostridioides difficile]
Substrates and products: a large isoform of cyclophilin A, the multi-domain enzyme cyclophilin 40 (Cyp40), binds to the enzyme [Clostridium perfringens, Clostridioides difficile]; a large isoform of cyclophilin A, the multi-domain enzyme cyclophilin 40, binds to the enzyme [Clostridium botulinum]
Function: physiological function (the enzyme ADP-ribosylates G-actin in the cytosol of target cells resulting in depolymerization of F-actin, cell rounding and cell death) [Clostridium perfringens, Clostridium botulinum, Clostridioides difficile]
Localisation: cytosol [Clostridium perfringens, Clostridium botulinum, Clostridioides difficile]
Subunits: x * 47000, SDS-PAGE [Clostridium perfringens]; x * 49000, SDS-PAGE [Clostridium botulinum]
Molecular weight: 47000 Da (x * 47000, SDS-PAGE) [Clostridium perfringens]; 49000 Da (x * 49000, SDS-PAGE) [Clostridium botulinum]
Names used: C2 toxin [Clostridium botulinum]; C2I [Clostridium botulinum]; CDT [Clostridioides difficile]; iota toxin [Clostridium perfringens]

Chakroun, M.; Banyuls, N.; Bel, Y.; Escriche, B.; Ferre, J. Bacterial vegetative insecticidal proteins (Vip) from entomopathogenic bacteria (2016), Microbiol. Mol. Biol. Rev., 80, 329-350.
Organisms: Bacillus thuringiensis
Protein: vip2Ac (Q844J9)
Natural substrates and products: NAD+ + [actin]-L-arginine177 -> nicotinamide + [actin]-N-(ADP-D-ribosyl)-L-arginine177 + H+
Cofactors: NAD+ (dependent on)
Application: agriculture (the enzyme is used as insectizide)
Names used: VIP2 (the A component of the binary toxin)

Belyy, A.; Tabakova, I.; Lang, A.E.; Jank, T.; Belyi, Y.; Aktories, K. Roles of Asp179 and Glu270 in ADP-ribosylation of actin by Clostridium perfringens iota toxin (2015), PLoS ONE, 10, e0145708.
Organisms: Clostridium perfringens
Natural substrates and products: NAD+ + [actin]-L-arginine177 -> nicotinamide + [actin]-N-(ADP-D-ribosyl)-L-arginine177 + H+
Substrates and products: actin with substitution of Asp179 (but not Arg177 and less Glu270) is sensitive towards the toxic action of the enzyme
Names used: binary toxin component Ia; iota toxin

Yang, X.; Li, M.; Tang, Y.; Wang, Y.; Threadgill, M.; Han, J.; Han, X.; Chen, L.; Chen, H.; Hu, W.; Lin, X. ART1 induces aberrant methylation of uPA promoter A preliminary study (2016), Int. J. Clin. Exp. Pathol., 9, 4269-4282 .
Organisms: Mus musculus
Natural substrates and products: NAD+ + protein L-arginine -> nicotinamide + Nomega-(ADP-D-ribosyl)-protein-L-arginine
Function: malfunction (enzyme silencing induces hypermethylation of the urokinase plasminogen activator gene); physiological function (enzyme over-expression causes hypomethylation of the urokinase plasminogen activator gene. The enzyme is related to the expression and activity of DNA methyltransferase 1)
Source tissue: colorectal cancer cell; CT-26 cell
Subunits: x * 40000, SDS-PAGE
Purification: Ni-NTA column chromatography
Names used: arginine ADP-ribosyltransferase 1; ART1

Liu, J.H.; Yang, J.Y.; Hsu, D.W.; Lai, Y.H.; Li, Y.P.; Tsai, Y.R.; Hou, M.H. Crystal structure-based exploration of arginine-containing peptide binding in the ADP-ribosyltransferase domain of the type III effector XopAI protein (2019), Int. J. Mol. Sci., 20, 5085 .
Organisms: Xanthomonas citri pv. citri, Xanthomonas citri pv. citri XW19
Protein: A0A0U5GCU5 [Xanthomonas citri pv. citri, Xanthomonas citri pv. citri XW19]
Natural substrates and products: NAD+ + protein L-arginine -> nicotinamide + Nomega-(ADP-D-ribosyl)-protein-L-arginine [Xanthomonas citri pv. citri, Xanthomonas citri pv. citri XW19]
Crystal structure: hanging drop vapor diffusion method, using either 15% (w/v) PEG 400, 5.5% (w/v) PEG 20000, and 50 mM KH2PO4, pH 8.0 or 16.5% (w/v) PEG 400, 6.5% (w/v) PEG 20000, and 50 mM KH2PO4, pH 8.0 [Xanthomonas citri pv. citri]
Cloning: expressed in Escherichia coli BL21(DE3)RIL cells [Xanthomonas citri pv. citri]
Purification: Ni-NTA column chromatography [Xanthomonas citri pv. citri]
Names used: arginine-specific mono-ADP-ribosyltransferase [Xanthomonas citri pv. citri]; ART [Xanthomonas citri pv. citri]; XAC3230 [Xanthomonas citri pv. citri]; XopAI [Xanthomonas citri pv. citri]

Stevens, L.A.; Moss, J. Mono-ADP-ribosylation catalyzed by arginine-specific ADP-ribosyltransferases (2018), Methods Mol. Biol., 1813, 149-165 .
Organisms: Mus musculus, Vibrio cholerae
Substrates and products: NAD+ + agmatine -> nicotinamide + Nomega-(ADP-D-ribosyl)-agmatine [Mus musculus, Vibrio cholerae]; NAD+ + human neutrophil peptide-1 -> nicotinamide + Nomega-(ADP-D-ribosyl)-human neutrophil peptide-1 (the enzyme ADP-ribosylates human neutrophil peptide-1 on arginine 14 and 24) [Mus musculus, Vibrio cholerae]; NAD+ + protein L-arginine -> nicotinamide + Nomega-(ADP-D-ribosyl)-protein-L-arginine [Mus musculus, Vibrio cholerae]
Source tissue: C2C12 cell [Mus musculus]; heart [Mus musculus]; myoblast [Mus musculus]; skeletal muscle [Mus musculus]
Purification: Ni-NTA column chromatography [Mus musculus, Vibrio cholerae]
Names used: arginine-specific ADP-ribosyltransferase [Mus musculus, Vibrio cholerae]; arginine-specific mono-ADP-ribosyltransferase [Mus musculus]; ART1 [Mus musculus]; cholera toxin [Vibrio cholerae]; CTA (cholera toxin A subunit) [Vibrio cholerae]

Xu, J.X.; Xiong, W.; Zeng, Z.; Tang, Y.; Wang, Y.L.; Xiao, M.; Li, M.; Li, Q.S.; Song, G.L.; Kuang, J. Effect of ART1 on the proliferation and migration of mouse colon carcinoma CT26 cells invivo (2017), Mol. Med. Rep., 15, 1222-1228 .
Organisms: Mus musculus
Natural substrates and products: NAD+ + protein L-arginine -> nicotinamide + Nomega-(ADP-D-ribosyl)-protein-L-arginine
Function: malfunction (enzyme gene silencing inhibits the growth of the spleen transplanted CT-26 colon carcinoma tumor and its ability to spread to the liver via metastasis); physiological function (the enzyme plays a potential role in the proliferation and invasion of CT-26 colon carcinoma cells)
Source tissue: colonic cancer cell; CT-26 cell
Purification: Ni-NTA column chromatography
Names used: arginine-specific mono-ADP-ribosyltransferase 1; ART1

Weixler, L.; Schaeringer, K.; Momoh, J.; Luescher, B.; Feijs, K.L.H.; aja, R. ADP-ribosylation of RNA and DNA from in vitro characterization to in vivo function (2021), Nucleic Acids Res., 49, 3634-3650.
Organisms: Homo sapiens
Protein: PARP4 (Q9UKK3), PARP11 (Q9NR21), PARP16 (Q8N5Y8), PARP6 (Q2NL67), PARP3 (Q9Y6F1), PARP10 (Q53GL7), PARP12 (Q9H0J9)
Substrates and products: isoform PARP3 does not show activity on 5'-phosphorylated RNA; isoform PARP6 does not show activity on 5'-phosphorylated RNA; isoform PARP16 does not show activity on 5'-phosphorylated RNA; isoform PARP4 does not show activity on 5'-phosphorylated RNA; isoform PARP12 does not show activity on 5'-phosphorylated RNA; NAD+ + (ADP-D-ribosyl)n-double-stranded DNA -> nicotinamide + (ADP-D-ribosyl)n+1-double-stranded DNA + H+; NAD+ + (ADP-D-ribosyl)n-single-stranded DNA -> nicotinamide + (ADP-D-ribosyl)n+1-single-stranded DNA + H+; NAD+ + (ADP-D-ribosyl)n-single-stranded RNA -> nicotinamide + (ADP-D-ribosyl)n+1-single-stranded RNA + H+ (isoform PARP10 shows preference of 5'-phosphorylated over 3'-phosphorylated single-stranded RNA substrates and is not able to modify single-stranded DNA); NAD+ + (ADP-D-ribosyl)n-single-stranded RNA -> nicotinamide + (ADP-D-ribosyl)n+1-single-stranded RNA + H+
Names used: ADP-ribosyltransferase; ART; PARP10 (isoform); PARP11 (isoform); PARP12 (isoform); PARP16 (isoform); PARP3 (isoform); PARP4 (isoform); PARP6 (isoform)